# Arc (activity-regulated cytoskeleton-associated protein)

Organism: Rattus norvegicus
Source: PhosphoSitePlus regulatory sites

Modified sites with a known effect (1):
- S206 phosphorylation: PGEDGQPsPGVDTQI | function: intracellular localization | note: cytosolic localization of Arc in hippocampal neurons | PMID 28736134

Protein type: Cytoskeletal; Motility/polarity/chemotaxis
UniProt: Q63053
